Curated chemical-gene interactions, Comparative Toxicogenomics Database
Organism: Homo sapiens

The compound results in decreased expression of mRNA:
- ATM, BRCA2, CHEK1, CHEK2 (PMID 27601420)

The compound affects the expression of mRNA:
- BRCA1 (PMID 27601420)

The compound results in decreased expression of protein:
- BRCA1 (PMID 27601420)

Effects on cell and tissue processes:
- the compound results in increased cellular response to DNA damage stimulus, in Mammary Glands, Human, Epithelial Cells (PMID 27601420)
- the compound results in increased mammary gland epithelial cell proliferation, in Mammary Glands, Human, Epithelial Cells (PMID 27601420)

Compound: hexamethylcyclotrisiloxane (MeSH C024035)
